Schematic depicting the canonical and non-canonical mTORC1 and necroptotic pathway
Non-canonical role of “S6K1–SGK1” pathway in neuronal necroptosis following traumatic brain injury. Shuchao Wang, et al. Genes Dis. 2026 Jul;13(4). PMC13099944, F7

The schematic depicting the canonical and non-canonical mTORC1 and necroptotic pathway. (A) Canonical mTORC1 pathway. Traditionally, mTORC1 is known to regulate protein synthesis and autophagy by phosphorylating its three major substrates: 4EBP1, S6K, and ULK1. (B) Non-canonical role of “RSK1–SGK1” pathway in necroptosis, indicated by blue arrow. Under necroptotic stimuli, TSC1 inhibition could lead to RIP3 and MLKL activation through mTORC1, finally leading to necroptosis through “4EBP1–eIF4E" and “RSK1–SGK1” pathway. (C) Canonical RIP3/MLKL-mediated necroptosis. In traditional necroptotic pathway, caspase-8 could suppress FADD/RIP1/RIP3/MLKL-dependent necroptosis

Possible Homo sapiens genes, matched automatically to the figure's text: MTOR, TNF, TSC1, FADD, CASP8, MLKL, EIF4E, SGK1, ULK1
Possible Mus musculus genes, matched automatically to the figure's text: Mtor, Tnf, Tsc1, Fadd, Casp8, Mlkl, Eif4e, Sgk1, Ulk1
